Adeno-associated virus vector as a platform for gene therapy delivery
Adeno-associated virus vector as a platform for gene therapy delivery. Dan Wang, et al. Nat Rev Drug Discov. ;18(5):358-378. PMC6927556, Fig. 2 |

Adeno-associated virus (AAV) is recognized by glycosylated cell surface receptors of the host. This triggers internalization of the virus via clathrin-mediated endocytosis. AAV then traffics through the cytosol mediated by the cytoskeletal network. Owing to the somewhat low pH environment of the endosome, the VP1/VP2 region undergoes a conformational change. Following endosomal escape, AAV undergoes transport into the nucleus and uncoating. AAV can also undergo proteolysis by the proteasome. There are currently two classes of recombinant AAVs (rAAVs) in use: single-stranded AAV (ssAAV) and self-complementary AAV (scAAV). ssAAVs are packaged as either sense (plus-stranded) or anti-sense (minus-stranded) genomes. These single-stranded forms are still transcriptionally inert when they reach the nucleus and must be converted to double-stranded DNA as a prerequisite for transcription. This conversion can be achieved by second strand synthesis via host cell DNA polymerases or by strand annealing of the plus and minus strands that may coexist in the nucleus. Because scAAVs are already double-stranded by design, they can immediately undergo transcription. The viral inverted terminal repeats (ITRs) present in the rAAV genome can drive inter-molecular or intra-molecular recombination to form circularized episomal genomes that can persist in the nucleus. Vector genomes can also undergo integration into the host genome at very low frequencies, depicted by the dashed line ().

Text mining of the figure suggests these Homo sapiens genes: CLTB, CLTA, CLTC
